A KEGG ortholog group

Pathways:
* Biosynthesis of ansamycins (map01051)
* Type I polyketide structures (map01052)

Functional classification:
* KEGG Orthology (KO) > Brite Hierarchies > Protein families: metabolism > Polyketide biosynthesis proteins
* Polyketide biosynthesis proteins > Polyketide synthase (PKS) > Modular type I PKS > cis-AT PKS > Rifamycin PKS

The ortholog described above: rifamycin polyketide synthase modules 4, 5 and 6
KEGG ortholog K15671
Symbol: rifB

References:
* Zhao W et al. Complete genome sequence of the rifamycin SV-producing Amycolatopsis mediterranei U32 revealed its genetic characteristics in phylogeny and metabolism. Cell Res 20:1096-108 (2010) doi:10.1038/cr.2010.87
* August PR et al. Biosynthesis of the ansamycin antibiotic rifamycin: deductions from the molecular analysis of the rif biosynthetic gene cluster of Amycolatopsis mediterranei S699. Chem Biol 5:69-79 (1998) PMID:9512878
